Pathway: 2-oxosuberate biosynthesis
Organism: Methanopyrus kandleri (strain AV19 / DSM 6324 / JCM 9639 / NBRC 100938)

Class: Organic acid metabolism

Member: Homocitrate synthase AksA, gene aksA (MK1209), UniProt Q8TW28, EC 2.3.3.14, 2.3.3.-
  acetyl-CoA + 2-oxoglutarate + H2O => (2R)-homocitrate + CoA + H(+) [RHEA:12929]
  2-oxoadipate + acetyl-CoA + H2O => (R)-dihomocitrate + CoA + H(+) [RHEA:44924]
  2-oxoheptanedioate + acetyl-CoA + H2O => (R)-trihomocitrate + CoA + H(+) [RHEA:44928]
  Evidence for the pathway: by similarity
